Organism: Homo sapiens

Receptors in cell-cell communication lists:
ADCYAP1R1 (Pituitary adenylate cyclase-activating polypeptide type I receptor): listed by Baccin 2019 (via LIANA), CellCall (via LIANA), CellChatDB (via LIANA), CellChatDB v2, CellPhoneDB (via LIANA), CellPhoneDB v5, CellTalkDB, Cellinker (via LIANA), ConnectomeDB2025, EMBRACE (via LIANA), Guide to Pharmacology (via LIANA), HPMR (via LIANA), ICELLNET v2, LIANA consensus, LRdb, NeuronChatDB, NicheNet v1, NicheNet v2, OmniPath ligrecextra, Pavlicev 2017, Qiao 2014, Ramilowski 2015, connectomeDB2020, iTALK; PACAP signalling; secreted signaling; Signaling by Pituitary adenylate; ligand-receptor; Adhesion GPCR; Neuropeptide; secreted ligand; literature supported; stimulation; PMID 21350482, 10100920, 8703026, 10583729, 16930633, 11931347, 8253796, 12429744, 8146174, 17470806, 36385145, 12488235, 32157248, 32004469, 32047270
VIPR2 (Vasoactive intestinal polypeptide receptor 2): listed by Baccin 2019 (via LIANA), CellCall (via LIANA), CellPhoneDB (via LIANA), CellPhoneDB v5, CellTalkDB, Cellinker (via LIANA), ConnectomeDB2025, EMBRACE (via LIANA), Guide to Pharmacology (via LIANA), ICELLNET v2, LIANA consensus, LRdb, NeuronChatDB, NicheNet v1, NicheNet v2, OmniPath ligrecextra, Pavlicev 2017, Qiao 2014, Ramilowski 2015, connectomeDB2020, iTALK; Signaling by Pituitary adenylate; ligand-receptor; Neuropeptide; secreted ligand; literature supported; stimulation; PMID 16930633, 11978642, 9928018, 11931347, 8146174, 35477937, 12488235
VIPR1 (Vasoactive intestinal polypeptide receptor 1): listed by Baccin 2019 (via LIANA), CellPhoneDB (via LIANA), CellPhoneDB v5, CellTalkDB, Cellinker (via LIANA), ConnectomeDB2025, EMBRACE (via LIANA), Guide to Pharmacology (via LIANA), ICELLNET v2, LIANA consensus, LRdb, NeuronChatDB, NicheNet v1, NicheNet v2, OmniPath ligrecextra, Pavlicev 2017, Qiao 2014, Ramilowski 2015, connectomeDB2020, iTALK; Signaling by Pituitary adenylate; ligand-receptor; Neuropeptide; secreted ligand; literature supported; stimulation; PMID 11897681, 9928018, 11931347, 16930633, 8791009, 12429744, 32807782, 36385145, 12488235
SCTR (Secretin receptor): listed by Baccin 2019 (via LIANA), CellPhoneDB (via LIANA), CellTalkDB, ConnectomeDB2025, EMBRACE (via LIANA), ICELLNET v2, LIANA consensus, LRdb, NicheNet v1, NicheNet v2, OmniPath ligrecextra, Qiao 2014, Ramilowski 2015, connectomeDB2020, iTALK; secreted ligand; inferred from the human pair; literature supported; predicted; PMID 1335692
TSHR (Thyrotropin receptor): listed by CellCall (via LIANA), CellTalkDB, LIANA consensus, LRdb, NicheNet v1, OmniPath ligrecextra; predicted; PMID 32196115
ADRB2 (Beta-2 adrenergic receptor): listed by CellTalkDB, LIANA consensus, LRdb, NicheNet v1, OmniPath ligrecextra; predicted; PMID 32196115
ADRB3 (Beta-3 adrenergic receptor): listed by CellTalkDB, LIANA consensus, LRdb, NicheNet v1, OmniPath ligrecextra; predicted; PMID 32196115
DPP4 (Dipeptidyl peptidase 4): listed by CellPhoneDB (via LIANA), CellTalkDB, Cellinker (via LIANA), LIANA consensus, OmniPath ligrecextra; PMID 29451201, 16406202, 21314817
GPR20 (G protein-coupled receptor 20): listed by CellTalkDB, LIANA consensus, LRdb, NicheNet v1, OmniPath ligrecextra; predicted; PMID 32196115
GPR84 (G protein-coupled receptor 84): listed by CellTalkDB, LIANA consensus, LRdb, NicheNet v1, OmniPath ligrecextra; predicted; PMID 32196115
PTH1R (Parathyroid hormone/parathyroid hormone-related peptide receptor): listed by CellTalkDB, LIANA consensus, LRdb, NicheNet v1, OmniPath ligrecextra; predicted; PMID 32196115
RAMP2 (Receptor activity-modifying protein 2): listed by CellTalkDB, LIANA consensus, LRdb, NicheNet v1, OmniPath ligrecextra; predicted; PMID 23745705
RAMP3 (Receptor activity-modifying protein 3): listed by CellTalkDB, LIANA consensus, LRdb, NicheNet v1, OmniPath ligrecextra; predicted; PMID 23745705
ADORA2A (Adenosine receptor A2a): listed by NicheNet v1; predicted
ADORA2B (Adenosine receptor A2b): listed by NicheNet v1; predicted
ADRB1 (Beta-1 adrenergic receptor): listed by NicheNet v1; predicted
AVPR2 (Vasopressin V2 receptor): listed by NicheNet v1; predicted
CALCR (Calcitonin receptor): listed by NicheNet v1; predicted
CALCRL (Calcitonin gene-related peptide type 1 receptor): listed by NicheNet v1; predicted
CRHR1 (Corticotropin-releasing hormone receptor 1): listed by NicheNet v1; predicted
CRHR2 (Corticotropin-releasing hormone receptor 2): listed by NicheNet v1; predicted
DRD1 (Dopamine receptor D1): listed by NicheNet v1; predicted
DRD5 (Dopamine receptor D5): listed by NicheNet v1; predicted
FSHR (Follicle-stimulating hormone receptor): listed by NicheNet v1; predicted
GCGR (Glucagon receptor): listed by NicheNet v1; predicted
GHRHR (Growth hormone-releasing hormone receptor): listed by NicheNet v1; predicted
GIPR (Gastric inhibitory polypeptide receptor): listed by NicheNet v1; predicted
GLP1R (Glucagon-like peptide 1 receptor): listed by NicheNet v1; predicted
GLP2R (Glucagon-like peptide 2 receptor): listed by NicheNet v1; predicted
GPBAR1 (G protein-coupled bile acid receptor 1): listed by NicheNet v1; predicted
GPR15 (G protein-coupled receptor 15): listed by NicheNet v1; predicted
GPR150 (Probable G protein-coupled receptor 150): listed by NicheNet v1; predicted
GPR176 (G protein-coupled receptor 176): listed by NicheNet v1; predicted
GPR25 (C-X-C chemokine receptor GPR25): listed by NicheNet v1; predicted
GPR27 (Probable G protein-coupled receptor 27): listed by NicheNet v1; predicted
GPR45 (Probable G protein-coupled receptor 45): listed by NicheNet v1; predicted
GPR83 (G protein-coupled receptor 83): listed by NicheNet v1; predicted
HRH2 (Histamine H2 receptor): listed by NicheNet v1; predicted
HTR4 (5-hydroxytryptamine receptor 4): listed by NicheNet v1; predicted
HTR6 (5-hydroxytryptamine receptor 6): listed by NicheNet v1; predicted
HTR7 (5-hydroxytryptamine receptor 7): listed by NicheNet v1; predicted
LHCGR (Lutropin-choriogonadotropic hormone receptor): listed by NicheNet v1; predicted
MC1R (Melanocyte-stimulating hormone receptor): listed by NicheNet v1; predicted
MC2R (Adrenocorticotropic hormone receptor): listed by NicheNet v1; predicted
MC3R (Melanocortin receptor 3): listed by NicheNet v1; predicted
MC4R (Melanocortin receptor 4): listed by NicheNet v1; predicted
MC5R (Melanocortin receptor 5): listed by NicheNet v1; predicted
NPSR1 (Neuropeptide S receptor): listed by NicheNet v1; predicted
NTRK1 (High affinity nerve growth factor receptor): listed by NicheNet v1; predicted
NTRK2 (BDNF/NT-3 growth factors receptor): listed by NicheNet v1; predicted
PTGDR (Prostaglandin D2 receptor): listed by NicheNet v1; predicted
PTGER2 (Prostaglandin E2 receptor EP2 subtype): listed by NicheNet v1; predicted
PTGER4 (Prostaglandin E2 receptor EP4 subtype): listed by NicheNet v1; predicted
PTGIR (Prostacyclin receptor): listed by NicheNet v1; predicted
PTH2R (Parathyroid hormone 2 receptor): listed by NicheNet v1; predicted
RAMP1 (Receptor activity-modifying protein 1): listed by NicheNet v1; predicted
RXFP1 (Relaxin receptor 1): listed by NicheNet v1; predicted
RXFP2 (Relaxin receptor 2): listed by NicheNet v1; predicted
TAAR1 (Trace amine-associated receptor 1): listed by NicheNet v1; predicted

Ligand: ADCYAP1
Protein name: Pituitary adenylate cyclase-activating polypeptide